Pathway: riboflavin biosynthesis
Organism: Clostridium perfringens (strain ATCC 13124 / DSM 756 / JCM 1290 / NCIMB 6125 / NCTC 8237 / Type A)

Class: Cofactor biosynthesis

Sub-pathway: riboflavin from 2-hydroxy-3-oxobutyl phosphate and 5-amino-6-(D-ribitylamino)uracil
Step 1 of 2: 6,7-dimethyl-8-ribityllumazine synthase, gene ribH (CPF_0549), UniProt Q0TTN7, EC 2.5.1.78
  (2S)-2-hydroxy-3-oxobutyl phosphate + 5-amino-6-(D-ribitylamino)uracil = 6,7-dimethyl-8-(1-D-ribityl)lumazine + phosphate + 2 H2O + H(+) [RHEA:26152]
  Function: Catalyzes the formation of 6,7-dimethyl-8-ribityllumazine by condensation of 5-amino-6-(D-ribitylamino)uracil with 3,4-dihydroxy-2-butanone 4-phosphate. This is the penultimate step in the biosynthesis of riboflavin.
  Evidence for the pathway: by sequence model
